# ubiquitin-conjugating enzyme E2 T
KEGG ortholog K13960
Symbol: UBE2T, HSPC150
EC: 2.3.2.23

Pathways
  Fanconi anemia pathway (map03460)

Genes in model organisms
  Homo sapiens (human): UBE2T
  Mus musculus (house mouse): Ube2t
  Arabidopsis thaliana (thale cress): UBC37
  Rattus norvegicus (rat): Ube2t
  Oryza sativa japonica (Japanese rice): 4324209
